# PKC
Organism: Homo sapiens
Source: kinase.com, family

Members (9):
- PRKCA, PRKCB, PRKCD, PRKCE, PRKCG, PRKCH, PRKCI, PRKCQ, PRKCZ